Reaction: 2 AH2 (MNXM1105763) + Heme A (MNXM737850) = Fe(II)-heme o (MNXM1107744) + 2 A (MNXM35) + H2O (WATER)
Not balanced or not checked.
Compounds:
- AH2 (MNXM1105763; chebi:17499), H4*, charge 0, SMILES [H][*]([H])([H])[H]
- Heme A (MNXM737850; keggC:C15670), C49H56FeN4O6, charge 0, SMILES C=CC1=C(C)/C2=C/C3=C(C(O)CC/C=C(\C)CC/C=C(\C)CCC=C(C)C)C(C)=C4/C=C5\N=C(/C=C6C(/CCC(=O)O)=C(C)/C(=C/C1=N2)N/6[Fe]N43)C(CCC(=O)O)=C5C=O
- Fe(II)-heme o (MNXM1107744; chebi:60530), C49H56FeN4O5, charge -2, SMILES C=CC1=C(C)C2=[N+]3C1=CC1=C(C)C(CCC(=O)[O-])=C4C=C5C(CCC(=O)[O-])=C(C)C6=[N+]5[Fe-2]3(N3C(=C6)C(C)=C([C@@H](O)CC/C=C(\C)CC/C=C(\C)CCC=C(C)C)C3=C2)N14
- A (MNXM35; chebi:13193), H4*, charge 0, SMILES [H][*]([H])([H])[H]
- H2O (WATER; mnx:WATER), H2O, charge 0, SMILES [H]O[H]

The same reaction in each source database:
- Rhea: Fe(II)-heme o + 2 A + H2O = Fe(II)-heme a + 2 AH2

Names: heme a synthase
EC numbers: 1.17.99.9 (heme a synthase)
Source identifiers: Rhea 63388
MetaNetX MNXR194107
